Pathway figure: p38 MAPK mediates the transcriptional response to stress
Paper: A central role for p38 MAPK in the early transcriptional response to stress. Alan J Whitmarsh. BMC Biol. 2010;8:47-47. PMC2860348, Figure 1
Candidate Homo sapiens genes, from OCR of the figure and alias matching: ATF2, DDIT3, SOX2, EGR2, ID4, ID1, GATA6, JUN, RUNX2, NFATC1, FOXA2, SMAD7, SOX9, FOXC1, FOS, FOXD1, PAX1, MYC, EGR1, FOXG1, TGIF1, ATF3, IRF1, ID2, HOXC12, MAFF, LHX5, NFKBIZ

Caption: p38 MAPK mediates the transcriptional response to stress. The p38 MAPK pathway is activated by stresses and leads to the phosphorylation of a number of transcriptional regulators that can orchestrate a program of gene expression, including the upregulation of many transcription-factor genes. The transcription-factor genes listed in the light-blue shaded box were upregulated by all the stresses to some extent. The other transcription-factor genes listed are color coded and are examples of genes that are upregulated by individual stresses or by two of the stresses (dark blue, osmotic stress; green, anisomycin; purple, TNFα). Functional categories of genes that were enriched are depicted at the bottom of the figure.
